Recruitment and activation of bone marrow-derived fibroblasts in renal fibrosis
Role of Bone Marrow-Derived Fibroblasts in Renal Fibrosis. Jingyin Yan, et al. Front Physiol. 2016;7:61. PMC4766307, F1

A proposed model of signaling mechanisms underlying recruitment and activation of bone marrow-derived fibroblasts in renal fibrosis. In response to injury (urinary tract obstruction, ischemia-reperfusion, hypertension), tubular epithelial cells produce chemokines CCL21/CXCL16/CCL2 and cytokine TGF-β1. Chemokines act concertedly to recruit bone marrow-derived cells (T cells, monocytes, and fibrocytes) via interaction with their respective receptors. TGF-β1 activates Smad3 to stimulate monocyte-to-fibroblast transition. Th2 cells produce Th2 cytokines, which activate JAK3/STAT6 signaling pathway to promote monocyte-to-fibroblast transition. Finally, adiponectin produced by infiltrating inflammatory cells regulates chemokine and cytokine production and stimulates monocyte-to-fibroblast transition through activation of AMPK. T, T cells; M, Monocytes; MF, Myeloid fibroblasts.

Possible Homo sapiens genes, matched automatically to the figure's text: CCL21, JAK3, STAT6, CXCL16, CCL2, SMAD3
